D-xylotetraono-1,5-lactone + H2O = D-xylotetraonate + H(+)
Rhea reaction RHEA:59652

Left side:
- D-xylotetraono-1,5-lactone: CHEBI:143165; formula C20H32O17, charge 0; SMILES O=C1OC[C@@H](O[C@@H]2OC[C@@H](O[C@@H]3OC[C@@H](O[C@@H]4OC[C@@H](O)[C@H](O)[C@H]4O)[C@H](O)[C@H]3O)[C@H](O)[C@H]2O)[C@H](O)[C@H]1O
- H2O [water]: CHEBI:15377; formula H2O, charge 0; SMILES O
Right side:
- D-xylotetraonate: CHEBI:143168; formula C20H33O18, charge -1; SMILES O=C([O-])[C@H](O)[C@@H](O)[C@@H](CO)O[C@@H]1OC[C@@H](O[C@@H]2OC[C@@H](O[C@@H]3OC[C@@H](O)[C@H](O)[C@H]3O)[C@H](O)[C@H]2O)[C@H](O)[C@H]1O
- H(+) [hydron]: CHEBI:15378; formula H, charge 1; SMILES [H+]
Reaction SMILES (left to right): O=C1OC[C@@H](O[C@@H]2OC[C@@H](O[C@@H]3OC[C@@H](O[C@@H]4OC[C@@H](O)[C@H](O)[C@H]4O)[C@H](O)[C@H]3O)[C@H](O)[C@H]2O)[C@H](O)[C@H]1O.[H]O[H]>>O=C([O-])[C@H](O)[C@@H](O)[C@@H](CO)O[C@@H]1OC[C@@H](O[C@@H]2OC[C@@H](O[C@@H]3OC[C@@H](O)[C@H](O)[C@H]3O)[C@H](O)[C@H]2O)[C@H](O)[C@H]1O.[H+]
Status: approved, chemically balanced.
Comment: This reaction can occur spontaneously

Literature: PMID:27629413
